MNXR203317: 3-demethoxyubiquinone 3-hydroxylase (NADH)

Reaction: NADH + a 5-methoxy-2-methyl-3-(all-trans-polyprenyl)benzoquinone + O2 = a 3-demethylubiquinone + NAD(+) + H2O
Not balanced or not checked.
Compounds:
- NADH (MNXM10; chebi:57945), C21H27N7O14P2, charge -2, SMILES NC(=O)C1=CN([C@@H]2O[C@H](COP(=O)([O-])OP(=O)([O-])OC[C@H]3O[C@@H](N4C=NC5=C4N=CN=C5N)[C@H](O)[C@@H]3O)[C@@H](O)[C@H]2O)C=CC1
- a 5-methoxy-2-methyl-3-(all-trans-polyprenyl)benzoquinone (MNXM1560896; rheaP:19655)
- O2 (MNXM735438; chebi:15379), O2, charge 0, SMILES O=O
- a 3-demethylubiquinone (MNXM1560895; rheaP:19654)
- NAD(+) (MNXM8; chebi:57540), C21H26N7O14P2, charge -1, SMILES NC(=O)C1=CC=C[N+]([C@@H]2O[C@H](COP(=O)([O-])OP(=O)([O-])OC[C@H]3O[C@@H](N4C=NC5=C4N=CN=C5N)[C@H](O)[C@@H]3O)[C@@H](O)[C@H]2O)=C1
- H2O (WATER; mnx:WATER), H2O, charge 0, SMILES [H]O[H]
EC numbers: 1.14.13.253 (3-demethoxyubiquinone 3-hydroxylase (NADH))

The same reaction in each source database:
- Rhea 81211: a 5-methoxy-2-methyl-3-(all-trans-polyprenyl)benzoquinone + NADH + O2 = a 3-demethylubiquinone + NAD(+) + H2O
